Selenocysteinyl-tRNA(Sec) biosynthesis in Ehrlichia ruminantium (strain Welgevonden)

Class: Aminoacyl-tRNA biosynthesis

Sub-pathway: L-seryl-tRNA(Sec) from L-serine and tRNA(Sec)
Step 1 of 1: Serine--tRNA ligase, gene serS (Erum4540), UniProt Q5HB76, EC 6.1.1.11
  tRNA(Ser) + L-serine + ATP = L-seryl-tRNA(Ser) + AMP + diphosphate + H(+) [RHEA:12292]
  tRNA(Sec) + L-serine + ATP = L-seryl-tRNA(Sec) + AMP + diphosphate + H(+) [RHEA:42580]
  Location: Cytoplasm
  Function: Catalyzes the attachment of serine to tRNA(Ser). Is also able to aminoacylate tRNA(Sec) with serine, to form the misacylated tRNA L-seryl-tRNA(Sec), which will be further converted into selenocysteinyl-tRNA(Sec).
  Evidence for the pathway: by sequence model
